L-histidine biosynthesis in Mycobacteroides abscessus (strain ATCC 19977 / DSM 44196 / CCUG 20993 / CIP 104536 / JCM 13569 / NCTC 13031 / TMC 1543 / L948) (Mycobacterium abscessus)

Class: Amino-acid biosynthesis

Sub-pathway: L-histidine from 5-phospho-alpha-D-ribose 1-diphosphate
Step 2 of 9: Phosphoribosyl-ATP pyrophosphatase, gene hisE (MAB_2131), UniProt B1MPG1, EC 3.6.1.31
  1-(5-phospho-beta-D-ribosyl)-ATP + H2O = 1-(5-phospho-beta-D-ribosyl)-5'-AMP + diphosphate + H(+) [RHEA:22828]
  Location: Cytoplasm
  Evidence for the pathway: by sequence model
Step 4 of 9: Phosphoribosyl isomerase A, gene priA (MAB_2666c), UniProt B1MBX5, EC 5.3.1.16, 5.3.1.24
  1-(5-phospho-beta-D-ribosyl)-5-[(5-phospho-beta-D-ribosylamino)methylideneamino]imidazole-4-carboxamide = 5-[(5-phospho-1-deoxy-D-ribulos-1-ylimino)methylamino]-1-(5-phospho-beta-D-ribosyl)imidazole-4-carboxamide [RHEA:15469]
  N-(5-phospho-beta-D-ribosyl)anthranilate = 1-(2-carboxyphenylamino)-1-deoxy-D-ribulose 5-phosphate [RHEA:21540]
  Location: Cytoplasm
  Evidence for the pathway: by sequence model
Step 5 of 9: Imidazole glycerol phosphate synthase subunit HisF, gene hisF (MAB_2664c), UniProt B1MBX3, EC 4.3.2.10
  5-[(5-phospho-1-deoxy-D-ribulos-1-ylimino)methylamino]-1-(5-phospho-beta-D-ribosyl)imidazole-4-carboxamide + L-glutamine = D-erythro-1-(imidazol-4-yl)glycerol 3-phosphate + 5-amino-1-(5-phospho-beta-D-ribosyl)imidazole-4-carboxamide + L-glutamate + H(+) [RHEA:24793]
  Location: Cytoplasm
  Function: IGPS catalyzes the conversion of PRFAR and glutamine to IGP, AICAR and glutamate. The HisF subunit catalyzes the cyclization activity that produces IGP and AICAR from PRFAR using the ammonia provided by the HisH subunit.
  Evidence for the pathway: by sequence model
